Pathway figure: Proteomic analysis of human prostate cancer PC-3M-1E8 cells and PC-3M-2B4 cells of same origin but with different metastatic potential
Paper: Proteomic analysis of human prostate cancer PC-3M-1E8 cells and PC-3M-2B4 cells of same origin but with different metastatic potential. Shujiang Zhang, et al. PLoS One. 2018;13(10):e0206139. PMC6209233, F8
Automatic matches of the figure's words to Homo sapiens gene names (unchecked): TH, MAL, MAK, ALAD

Caption: The differentially expressed proteins were mapped as green [–].
